Organism: Homo sapiens
Category: Metabolite Pathway / Metabolic

## Description
Phosphatidylethanolamines (PE) are a class of phospholipids that incorporate a phosphoric acid headgroup into a diacylglycerol backbone. They are the second most abundant phospholipid in eukaryotic cell membranes, and contrary to phosphatidylcholine, it is concentrated with phosphatidylserine in the cell membrane's inner leaflet. In Homo sapiens, there exist two phosphatidylethanolamine biosynthesis pathways. In the visualization, all enzymes that are dark green in colour are membrane-localized. The first pathway synthesizes phosphatidylethanolamine from ethanolamine via the Kennedy pathway. First, the cytosol-localized enzyme choline/ethanolamine kinase catalyzes the conversion of choline into phosphocholine. Second, choline-phosphate cytidylyltransferase, localized to the endoplasmic reticulum membrane, catalyzes the conversion of phosphocholine to CDP-choline. Last, choline/ethanolaminephosphotransferase catalyzes phosphatidylcholine biosynthesis from CDP-choline. It requires either magnesium or manganese ions as cofactors. Phosphatidylethanolamine is also synthesized from phosphatidylserine at the mitochondrial inner membrane by phosphatidylserine decarboxylase. Phosphatidylserine, itself, is synthesized using a base-exchange reaction with phosphatidylcholine. This reaction is catalyzed by phosphatidylserine synthase which is located in the endoplasmic reticulum membrane.

## Proteins
Phosphatidylserine synthase 1 (PTDSS1, P48651); Phosphatidylserine decarboxylase proenzyme (PISD, Q9UG56); Ethanolamine-phosphate cytidylyltransferase (PCYT2, Q99447); Choline/ethanolaminephosphotransferase 1 (CEPT1, Q9Y6K0); Choline kinase alpha (CHKA, P35790)

## Metabolites
Adenosine diphosphate; Adenosine triphosphate; CDP-Ethanolamine; Carbon dioxide; Choline; Cytidine monophosphate; Cytidine triphosphate; DG(11D3/9D5/0:0); Ethanolamine; Hydrogen Ion; L-Serine; O-Phosphoethanolamine; PC(11D3/9D5); PE(11D3/9D5); PS(11D3/9D5); Pyrophosphate

## Reactions
1. Ethanolamine + Adenosine triphosphate => Adenosine diphosphate + Hydrogen Ion + O-Phosphoethanolamine; catalyst: Choline kinase alpha (CHKA); EC 2.7.1.82
2. Cytidine triphosphate + O-Phosphoethanolamine => CDP-Ethanolamine + Pyrophosphate; catalyst: Ethanolamine-phosphate cytidylyltransferase (PCYT2); EC 2.7.7.14
3. CDP-Ethanolamine + DG(11D3/9D5/0:0) => Cytidine monophosphate + PE(11D3/9D5); catalyst: Choline/ethanolaminephosphotransferase 1 (CEPT1)
4. L-Serine + PC(11D3/9D5) => Choline + PS(11D3/9D5); catalyst: Phosphatidylserine synthase 1 (PTDSS1); EC 2.7.8.-
5. PS(11D3/9D5) => PE(11D3/9D5) + Carbon dioxide; catalyst: Phosphatidylserine decarboxylase proenzyme (PISD)

## Linked pathways
Phosphatidylcholine Biosynthesis via PC(11D3/9D5)

## References
PMID 22791820, PMID 10893425, PMID 19915674, PMID 1618328, PMID 16554811, PMID 15489334, PMID 9083101, PMID 14702039

Pathway: Phosphatidylethanolamine Biosynthesis PE(11D3/9D5) (SMP0030326, PW031208)